RNF170-mediated ubiquitination of TLR3 leading to TLR3 degradation (Human)
Organism: Homo sapiens
Type: Gene Ontology causal activity model
Gene products: RNF170, TICAM1, TLR3

Activities in causal order:
1. ubiquitin protein ligase activity, enabled by RNF170 [direct assay: PMID 31076723]
   input: TLR3 [PMID 31076723]
   occurs in: endoplasmic reticulum membrane [PMID 31076723]
   part of: protein K48-linked ubiquitination (part of negative regulation of toll-like receptor 3 signaling pathway) [PMID 31076723]
   directly negatively regulates (-) step 2 (TLR3 pattern recognition receptor activity) [direct assay: PMID 31076723]
2. pattern recognition receptor activity, enabled by TLR3 [direct assay: PMID 16720699]
   input: TICAM1 [PMID 12471095]
   occurs in: early endosome [PMID 17982077]
   part of: toll-like receptor signaling pathway [PMID 18172197]
   directly positively regulates (+) step 3 (TICAM1 molecular adaptor activity) [direct assay: PMID 16720699]
3. molecular adaptor activity, enabled by TICAM1 [direct assay: PMID 12471095]
   occurs in: early endosome [PMID 17982077]
   part of: toll-like receptor signaling pathway [PMID 12471095]